EC 2.4.1.227: undecaprenyldiphospho-muramoylpentapeptide beta-N-acetylglucosaminyltransferase (part 2 of 2)

- Listeria innocua serovar 6a (strain ATCC BAA-680 / CLIP 11262): murG (Q929Y2)
- Listeria monocytogenes serotype 4a (strain HCC23): murG (B8DBP8)
- Listeria monocytogenes serotype 4b (strain CLIP80459): murG (C1KWY8)
- Listeria monocytogenes serotype 4b (strain F2365): murG (Q71XX8)
- Listeria monocytogenes serovar 1/2a (strain ATCC BAA-679 / EGD-e): murG (Q8Y5M2)
- Listeria welshimeri serovar 6b (strain ATCC 35897 / DSM 20650 / CCUG 15529 / CIP 8149 / NCTC 11857 / SLCC 5334 / V8): murG (A0AKD5)
- Magnetococcus marinus (strain ATCC BAA-1437 / JCM 17883 / MC-1): murG (A0L5N1)
- Mannheimia succiniciproducens (strain KCTC 0769BP / MBEL55E): murG (Q65RY6)
- Maricaulis maris (strain MCS10) (Caulobacter maris): murG (Q0AMW7)
- Maridesulfovibrio salexigens (strain ATCC 14822 / DSM 2638 / NCIMB 8403 / VKM B-1763) (Desulfovibrio salexigens): murG (C6BYG6)
- Marinobacter nauticus (strain ATCC 700491 / DSM 11845 / VT8) (Marinobacter aquaeolei): murG (A1U3F8)
- Mesorhizobium japonicum (strain LMG 29417 / CECT 9101 / MAFF 303099) (Mesorhizobium loti (strain MAFF 303099)): murG (Q98KB3)
- Methylibium petroleiphilum (strain ATCC BAA-1232 / LMG 22953 / PM1): murG (A2SCY5)
- Methylobacillus flagellatus (strain ATCC 51484 / DSM 6875 / VKM B-1610 / KT): murG (Q1GZ01)
- Methylobacterium nodulans (strain LMG 21967 / CNCM I-2342 / ORS 2060): murG (B8IN64)
- Methylobacterium radiotolerans (strain ATCC 27329 / DSM 1819 / JCM 2831 / NBRC 15690 / NCIMB 10815 / 0-1): murG (B1LXZ4)
- Methylobacterium sp. (strain 4-46): murG (B0UFC7)
- Methylococcus capsulatus (strain ATCC 33009 / NCIMB 11132 / Bath): murG (Q604V7)
- Methylorubrum extorquens (strain CM4 / NCIMB 13688) (Methylobacterium extorquens): murG (B7KSC1)
- Methylorubrum extorquens (strain PA1) (Methylobacterium extorquens): murG (A9VWV3)
- Methylorubrum populi (strain ATCC BAA-705 / NCIMB 13946 / BJ001) (Methylobacterium populi): murG (B1ZGP4)
- Microcystis aeruginosa (strain NIES-843 / IAM M-2473): murG (B0JFZ1)
- Moorella thermoacetica (strain ATCC 39073 / JCM 9320): murG (Q2RK79)
- Mycobacterium avium (strain 104): murG (A0QF52)
- Mycobacterium bovis (strain ATCC BAA-935 / AF2122/97): murG (Q7VEP8)
- Mycobacterium bovis (strain BCG / Pasteur 1173P2): murG (A1KKJ6)
- Mycobacterium bovis (strain BCG / Tokyo 172 / ATCC 35737 / TMC 1019): murG (C1AQ69)
- Mycobacterium leprae (strain Br4923): murG (B8ZQQ0)
- Mycobacterium leprae (strain TN): murG (O69552)
- Mycobacterium marinum (strain ATCC BAA-535 / M): murG (B2HGR6)
- Mycobacterium sp. (strain JLS): murG (A3Q1L8)
- Mycobacterium sp. (strain KMS): murG (A1UI54)
- Mycobacterium sp. (strain MCS): murG (Q1B6X1)
- Mycobacterium tuberculosis (strain ATCC 25177 / H37Ra): murG (A5U4I0)
- Mycobacterium tuberculosis (strain ATCC 25618 / H37Rv): murG (P9WJK9)
- Mycobacterium tuberculosis (strain CDC 1551 / Oshkosh): murG (P9WJK8)
- Mycobacterium ulcerans (strain Agy99): murG (A0PTI7)
- Mycolicibacterium paratuberculosis (strain ATCC BAA-968 / K-10) (Mycobacterium paratuberculosis): murG (Q73YQ8)
- Mycolicibacterium smegmatis (strain ATCC 700084 / mc(2)155) (Mycobacterium smegmatis): murG (A0R016)
- Mycolicibacterium vanbaalenii (strain DSM 7251 / JCM 13017 / BCRC 16820 / KCTC 9966 / NRRL B-24157 / PYR-1) (Mycobacterium vanbaalenii): murG (A1TAW8)
- Myxococcus xanthus (strain DK1622): murG (Q1D0T0)
- Natranaerobius thermophilus (strain ATCC BAA-1301 / DSM 18059 / JW/NM-WN-LF): murG (B2A2H2)
- Neisseria gonorrhoeae (strain ATCC 700825 / FA 1090): murG (Q5F6L8)
- Neisseria gonorrhoeae (strain NCCP11945): murG (B4RQC5)
- Neisseria meningitidis serogroup A / serotype 4A (strain DSM 15465 / Z2491): murG (Q9JSZ7)
- Neisseria meningitidis serogroup B (strain ATCC BAA-335 / MC58): murG (Q9K0Y2)
- Neisseria meningitidis serogroup C (strain 053442): murG (A9M2H3)
- Neisseria meningitidis serogroup C / serotype 2a (strain ATCC 700532 / DSM 15464 / FAM18): murG (A1KVL3)
- Nitratidesulfovibrio vulgaris (strain ATCC 29579 / DSM 644 / CCUG 34227 / NCIMB 8303 / VKM B-1760 / Hildenborough) (Desulfovibrio vulgaris): murG (Q728U8)
- Nitratidesulfovibrio vulgaris (strain DP4) (Desulfovibrio vulgaris): murG (A1VBE8)
- Nitratidesulfovibrio vulgaris (strain DSM 19637 / Miyazaki F) (Desulfovibrio vulgaris): murG (B8DP79)
- Nitratiruptor sp. (strain SB155-2): murG (A6Q579)
- Nitrobacter hamburgensis (strain DSM 10229 / NCIMB 13809 / X14): murG (Q1QNU3)
- Nitrobacter winogradskyi (strain ATCC 25391 / DSM 10237 / CIP 104748 / NCIMB 11846 / Nb-255): murG (Q3STS8)
- Nitrosococcus oceani (strain ATCC 19707 / BCRC 17464 / JCM 30415 / NCIMB 11848 / C-107): murG (Q3J789)
- Nitrosomonas europaea (strain ATCC 19718 / CIP 103999 / KCTC 2705 / NBRC 14298): murG (Q82VS3)
- Nitrosomonas eutropha (strain DSM 101675 / C91 / Nm57): murG (Q0AJE1)
- Nitrosospira multiformis (strain ATCC 25196 / NCIMB 11849 / C 71): murG (Q2Y638)
- Nocardia farcinica (strain IFM 10152): murG (Q5YYX9)
- Nocardioides sp. (strain ATCC BAA-499 / JS614): murG (A1SL80)
- Nostoc punctiforme (strain ATCC 29133 / PCC 73102): murG (B2J8J9)
- Nostoc sp. (strain PCC 7120 / SAG 25.82 / UTEX 2576): murG (Q8YZI3)
- Novosphingobium aromaticivorans (strain ATCC 700278 / DSM 12444 / CCUG 56034 / CIP 105152 / NBRC 16084 / F199): murG (Q2G995)
- Oceanobacillus iheyensis (strain DSM 14371 / CIP 107618 / JCM 11309 / KCTC 3954 / HTE831): murG (Q8CUL4)
- Oenococcus oeni (strain ATCC BAA-331 / PSU-1): murG (Q04ET0)
- Oleidesulfovibrio alaskensis (strain ATCC BAA-1058 / DSM 17464 / G20) (Desulfovibrio alaskensis): murG (Q313Q3)
- Opitutus terrae (strain DSM 11246 / JCM 15787 / PB90-1): murG (B1ZU31)
- Orientia tsutsugamushi (strain Boryong) (Rickettsia tsutsugamushi): murG (A5CEL6)
- Orientia tsutsugamushi (strain Ikeda) (Rickettsia tsutsugamushi): murG (B3CRE9)
- Paenarthrobacter aurescens (strain TC1): murG (A1R5F8)
- Parabacteroides distasonis (strain ATCC 8503 / DSM 20701 / CIP 104284 / JCM 5825 / NCTC 11152): murG (A6LEU3)
- Paraburkholderia phymatum (strain DSM 17167 / CIP 108236 / LMG 21445 / STM815) (Burkholderia phymatum): murG (B2JHG0)
- Paraburkholderia phytofirmans (strain DSM 17436 / LMG 22146 / PsJN) (Burkholderia phytofirmans): murG (B2SYX6)
- Paraburkholderia xenovorans (strain LB400): murG (Q13TZ2)
- Paracidovorax citrulli (strain AAC00-1) (Acidovorax citrulli): murG (A1TKD1)
- Paracoccus denitrificans (strain Pd 1222): murG (A1BAL5)
- Paramagnetospirillum magneticum (strain ATCC 700264 / AMB-1) (Magnetospirillum magneticum): murG (Q2W0H3)
- Parasynechococcus marenigrum (strain WH8102): murG (Q7U3U6)
- Pasteurella multocida (strain Pm70): murG (P57817)
- Pectobacterium atrosepticum (strain SCRI 1043 / ATCC BAA-672) (Erwinia carotovora subsp. atroseptica): murG (Q6D0I3)
- Pectobacterium carotovorum subsp. carotovorum (strain PC1): murG (C6DEU3)
- Pediococcus pentosaceus (strain ATCC 25745 / CCUG 21536 / LMG 10740 / 183-1w): murG (Q03EY2)
- Pelagibacter ubique (strain HTCC1062): murG (Q4FPK5)
- Pelobacter propionicus (strain DSM 2379 / NBRC 103807 / OttBd1): murG (A1AU61)
- Pelodictyon phaeoclathratiforme (strain DSM 5477 / BU-1): murG (B4SH49)
- Pelotomaculum thermopropionicum (strain DSM 13744 / JCM 10971 / SI): murG (A5D145)
- Phenylobacterium zucineum (strain HLK1): murG (B4RFS0)
- Phocaeicola vulgatus (strain ATCC 8482 / DSM 1447 / JCM 5826 / CCUG 4940 / NBRC 14291 / NCTC 11154) (Bacteroides vulgatus): murG (A6L071)
- Photobacterium profundum (strain SS9): murG (Q6LMF6)
- Photorhabdus laumondii subsp. laumondii (strain DSM 15139 / CIP 105565 / TT01) (Photorhabdus luminescens subsp. laumondii): murG (Q7N147)
- Polaromonas naphthalenivorans (strain CJ2): murG (A1VST6)
- Polaromonas sp. (strain JS666 / ATCC BAA-500): murG (Q12EL5)
- Polynucleobacter asymbioticus (strain DSM 18221 / CIP 109841 / QLW-P1DMWA-1) (Polynucleobacter necessarius subsp. asymbioticus): murG (A4SV74)
- Porphyromonas gingivalis (strain ATCC 33277 / DSM 20709 / CIP 103683 / JCM 12257 / NCTC 11834 / 2561): murG (B2RIF1)
- Porphyromonas gingivalis (strain ATCC BAA-308 / W83): murG (Q7MAW5)
- Prochlorococcus marinus (strain AS9601): murG (A2BNZ2)
- Prochlorococcus marinus (strain MIT 9211): murG (A9BDG0)
- Prochlorococcus marinus (strain MIT 9215): murG (A8G2K3)
- Prochlorococcus marinus (strain MIT 9301): murG (A3PAR5)
- Prochlorococcus marinus (strain MIT 9303): murG (A2CDG1)
- Prochlorococcus marinus (strain MIT 9312): murG (Q31CY4)
- Prochlorococcus marinus (strain MIT 9313): murG (Q7V466)
- Prochlorococcus marinus (strain MIT 9515): murG (A2BUH4)
- Prochlorococcus marinus (strain NATL1A): murG (A2C027)
- Prochlorococcus marinus (strain NATL2A): murG (Q46HH6)
- Prochlorococcus marinus (strain SARG / CCMP1375 / SS120): murG (Q7VDZ2)
- Prochlorococcus marinus subsp. pastoris (strain CCMP1986 / NIES-2087 / MED4): murG (Q7V388)
- Prosthecochloris aestuarii (strain DSM 271 / SK 413): murG (B4S6Q9)
- Proteus mirabilis (strain HI4320): murG (B4F111)
- Protochlamydia amoebophila (strain UWE25): murG (Q6MBS7)
- Pseudoalteromonas atlantica (strain T6c / ATCC BAA-1087): murG (Q15Q17)
- Pseudoalteromonas translucida (strain TAC 125): murG (Q3IFY0)
- Pseudomonas aeruginosa (strain ATCC 15692 / DSM 22644 / CIP 104116 / JCM 14847 / LMG 12228 / 1C / PRS 101 / PAO1): murG (Q9HW01)
- Pseudomonas aeruginosa (strain LESB58): murG (B7UZJ0)
- Pseudomonas aeruginosa (strain UCBPP-PA14): murG (Q02H28)
- Pseudomonas entomophila (strain DSM 28517 / CCUG 61470 / CECT 7985 / L48): murG (Q1I5B8)
- Pseudomonas fluorescens (strain ATCC BAA-477 / NRRL B-23932 / Pf-5): murG (Q4K6J3)
- Pseudomonas fluorescens (strain Pf0-1): murG (Q3K744)
- Pseudomonas fluorescens (strain SBW25): murG (C3KCT0)
- Pseudomonas paraeruginosa (strain DSM 24068 / PA7) (Pseudomonas aeruginosa (strain PA7)): murG (A6VB85)
- Pseudomonas putida (strain ATCC 47054 / DSM 6125 / CFBP 8728 / NCIMB 11950 / KT2440): murG (Q88N76)
- Pseudomonas putida (strain ATCC 700007 / DSM 6899 / JCM 31910 / BCRC 17059 / LMG 24140 / F1): murG (A5W8Q0)
- Pseudomonas putida (strain GB-1): murG (B0KFS6)
- Pseudomonas putida (strain W619): murG (B1J3L2)
- Pseudomonas savastanoi pv. phaseolicola (strain 1448A / Race 6) (Pseudomonas syringae pv. phaseolicola (strain 1448A / Race 6)): murG (Q48EF8)
- Pseudomonas syringae pv. syringae (strain B728a): murG (Q4ZNZ0)
- Pseudomonas syringae pv. tomato (strain ATCC BAA-871 / DC3000): murG (Q87WY5)
- Pseudothermotoga lettingae (strain ATCC BAA-301 / DSM 14385 / NBRC 107922 / TMO) (Thermotoga lettingae): murG (A8F4X1)
- Psychrobacter arcticus (strain DSM 17307 / VKM B-2377 / 273-4): murG (Q4FQV9)
- Psychrobacter cryohalolentis (strain ATCC BAA-1226 / DSM 17306 / VKM B-2378 / K5): murG (Q1Q944)
- Psychromonas ingrahamii (strain DSM 17664 / CCUG 51855 / 37): murG (A1SU19)
- Ralstonia nicotianae (strain ATCC BAA-1114 / GMI1000) (Ralstonia solanacearum): murG (Q8XVI7)
- Rhizobium etli (strain ATCC 51251 / DSM 11541 / JCM 21823 / NBRC 15573 / CFN 42): murG (Q2K6C1)
- Rhizobium etli (strain CIAT 652): murG (B3PTW0)
- Rhizobium johnstonii (strain DSM 114642 / LMG 32736 / 3841) (Rhizobium leguminosarum bv. viciae): murG (Q1ME33)
- Rhizobium leguminosarum bv. trifolii (strain WSM2304): murG (B5ZWJ4)
- Rhizobium meliloti (strain 1021) (Ensifer meliloti) (Sinorhizobium meliloti): murG (Q92NL9)
- Rhizobium rhizogenes (strain K84 / ATCC BAA-868) (Agrobacterium radiobacter): murG (B9JH51)
- Rhodococcus erythropolis (strain PR4 / NBRC 100887): murG (C1A0X5)
- Rhodococcus jostii (strain RHA1): murG (Q0SHS1)
- Rhodococcus opacus (strain B4): murG (C1AU55)
- Rhodopseudomonas palustris (strain ATCC BAA-98 / CGA009): murG (Q6N411)
- Rhodopseudomonas palustris (strain BisA53): murG (Q07PT3)
- Rhodopseudomonas palustris (strain BisB18): murG (Q211T8)
- Rhodopseudomonas palustris (strain BisB5): murG (Q133X1)
- Rhodopseudomonas palustris (strain HaA2): murG (Q2IYK8)
- Rhodospirillum centenum (strain ATCC 51521 / SW): murG (B6IRG2)
- Rhodospirillum rubrum (strain ATCC 11170 / ATH 1.1.1 / DSM 467 / LMG 4362 / NCIMB 8255 / S1): murG (Q2RVU4)
- Rickettsia africae (strain ESF-5): murG (C3PND5)
- Rickettsia akari (strain Hartford): murG (A8GNC7)
- Rickettsia bellii (strain OSU 85-389): murG (A8GVJ7)
- Rickettsia bellii (strain RML369-C): murG (Q1RI55)
- Rickettsia canadensis (strain McKiel): murG (A8EZ14)
- Rickettsia conorii (strain ATCC VR-613 / Malish 7): murG (Q92I58)
- Rickettsia felis (strain ATCC VR-1525 / URRWXCal2) (Rickettsia azadi): murG (Q4ULT6)
- Rickettsia massiliae (strain Mtu5): murG (A8F1I4)
- Rickettsia peacockii (strain Rustic): murG (C4K2A6)
- Rickettsia prowazekii (strain Madrid E): murG (Q9ZDC0)
- Rickettsia rickettsii (strain Iowa): murG (B0BXF6)
- Rickettsia rickettsii (strain Sheila Smith): murG (A8GRZ6)
- Rickettsia typhi (strain ATCC VR-144 / Wilmington): murG (Q68WW7)
- Rippkaea orientalis (strain PCC 8801 / RF-1) (Cyanothece sp. (strain PCC 8801)): murG (B7K5Z6)
- Roseiflexus sp. (strain RS-1): murG (A5UZT7)
- Roseobacter denitrificans (strain ATCC 33942 / OCh 114) (Erythrobacter sp. (strain OCh 114)) (Roseobacter denitrificans): murG (Q163J0)
- Rubrobacter xylanophilus (strain DSM 9941 / JCM 11954 / NBRC 16129 / PRD-1): murG (Q1AVX3)
- Ruegeria pomeroyi (strain ATCC 700808 / DSM 15171 / DSS-3) (Silicibacter pomeroyi): murG (Q5LU63)
- Ruegeria sp. (strain TM1040) (Silicibacter sp.): murG (Q1GIV1)
- Ruminiclostridium cellulolyticum (strain ATCC 35319 / DSM 5812 / JCM 6584 / H10) (Clostridium cellulolyticum): murG (B8I6H3)
- Ruthia magnifica subsp. Calyptogena magnifica: murG (A1AWE8)
- Saccharophagus degradans (strain 2-40 / ATCC 43961 / DSM 17024): murG (Q21MG9)
- Saccharopolyspora erythraea (strain ATCC 11635 / DSM 40517 / JCM 4748 / NBRC 13426 / NCIMB 8594 / NRRL 2338): murG (A4FLW0)
- Salinibacter ruber (strain DSM 13855 / M31): murG (Q2S528)
- Salmonella agona (strain SL483): murG (B5F7W4)
- Salmonella arizonae (strain ATCC BAA-731 / CDC346-86 / RSK2980): murG (A9MQC2)
- Salmonella choleraesuis (strain SC-B67): murG (Q57TD0)
- Salmonella dublin (strain CT_02021853): murG (B5FI72)
- Salmonella enteritidis PT4 (strain P125109): murG (B5R2M4)
- Salmonella gallinarum (strain 287/91 / NCTC 13346): murG (B5RH64)
- Salmonella heidelberg (strain SL476): murG (B4TJ87)
- Salmonella newport (strain SL254): murG (B4SU50)
- Salmonella paratyphi A (strain AKU_12601): murG (B5BLC2)
- Salmonella paratyphi A (strain ATCC 9150 / SARB42): murG (Q5PDC8)
- Salmonella paratyphi B (strain ATCC BAA-1250 / SPB7): murG (A9MZL9)
- Salmonella schwarzengrund (strain CVM19633): murG (B4TXH8)
- Salmonella typhi: murG (Q8Z9G9)
- Salmonella typhimurium (strain LT2 / SGSC1412 / ATCC 700720): murG (Q8ZRU3)
- Serratia proteamaculans (strain 568): murG (A8G9S7)
- Shewanella amazonensis (strain ATCC BAA-1098 / SB2B): murG (A1S2F9)
- Shewanella baltica (strain OS155 / ATCC BAA-1091): murG (A3CZM1)
- Shewanella baltica (strain OS185): murG (A6WID1)
- Shewanella baltica (strain OS195): murG (A9KY29)
- Shewanella baltica (strain OS223): murG (B8E698)
- Shewanella denitrificans (strain OS217 / ATCC BAA-1090 / DSM 15013): murG (Q12SC6)
- Shewanella frigidimarina (strain NCIMB 400): murG (Q07WI5)
- Shewanella halifaxensis (strain HAW-EB4): murG (B0TQN7)
- Shewanella loihica (strain ATCC BAA-1088 / PV-4): murG (A3QIM1)
- Shewanella oneidensis (strain ATCC 700550 / JCM 31522 / CIP 106686 / LMG 19005 / NCIMB 14063 / MR-1): murG (Q8CX35)
- Shewanella pealeana (strain ATCC 700345 / ANG-SQ1): murG (A8H984)
- Shewanella piezotolerans (strain WP3 / JCM 13877): murG (B8CNL1)
- Shewanella putrefaciens (strain CN-32 / ATCC BAA-453): murG (A4Y2N6)
- Shewanella sediminis (strain HAW-EB3): murG (A8FQA0)
- Shewanella sp. (strain ANA-3): murG (A0L1P2)
- Shewanella sp. (strain MR-4): murG (Q0HE83)
- Shewanella sp. (strain MR-7): murG (Q0HZR6)
- Shewanella sp. (strain W3-18-1): murG (A1REZ6)
- Shewanella violacea (strain JCM 10179 / CIP 106290 / LMG 19151 / DSS12): murG (Q9F1N0)
- Shewanella woodyi (strain ATCC 51908 / MS32): murG (B1KKX7)
- Shigella boydii serotype 18 (strain CDC 3083-94 / BS512): murG (B2U295)
- Shigella boydii serotype 4 (strain Sb227): murG (Q326E5)
- Shigella dysenteriae serotype 1 (strain Sd197): murG (Q32K02)
- Shigella flexneri: murG (Q83MN4)
- Shigella flexneri serotype 5b (strain 8401): murG (Q0T8A7)
- Shigella sonnei (strain Ss046): murG (Q3Z5R9)
- Shouchella clausii (strain KSM-K16) (Alkalihalobacillus clausii): murG (Q5WAE4)
- Sinorhizobium fredii (strain NBRC 101917 / NGR234): murG (C3MEM9)
- Sinorhizobium medicae (strain WSM419) (Ensifer medicae): murG (A6UB85)
- Sodalis glossinidius (strain morsitans): murG (Q2NVV1)
- Solibacter usitatus (strain Ellin6076): murG (Q01Q48)
- Solidesulfovibrio magneticus (strain ATCC 700980 / DSM 13731 / RS-1) (Desulfovibrio magneticus): murG (C4XK69)
- Sorangium cellulosum (strain So ce56) (Polyangium cellulosum (strain So ce56)): murG (A9FI55)
- Sphingopyxis alaskensis (strain DSM 13593 / LMG 18877 / RB2256) (Sphingomonas alaskensis): murG (Q1GRX9)
- Staphylococcus aureus (strain COL): murG (Q5HG02)
- Staphylococcus aureus (strain JH1): murG (A6U1N8)
- Staphylococcus aureus (strain JH9): murG (A5ISU9)
- Staphylococcus aureus (strain MRSA252): murG (Q6GGZ0)
- Staphylococcus aureus (strain MSSA476): murG (Q6G9E3)
- Staphylococcus aureus (strain MW2): murG (Q8NWR4)
- Staphylococcus aureus (strain Mu3 / ATCC 700698): murG (A7X2A2)
- Staphylococcus aureus (strain Mu50 / ATCC 700699): murG (P65481)
- Staphylococcus aureus (strain N315): murG (P65482)
- Staphylococcus aureus (strain NCTC 8325 / PS 47): murG (Q2FYL5)
- Staphylococcus aureus (strain Newman): murG (A6QGX0)
- Staphylococcus aureus (strain USA300 / TCH1516): murG (A8Z3Z7)
- Staphylococcus aureus (strain USA300): murG (Q2FH20)
- Staphylococcus aureus (strain bovine RF122 / ET3-1): murG (Q2YY01)
- Staphylococcus carnosus (strain TM300): murG (B9DNZ7)
- Staphylococcus epidermidis (strain ATCC 12228 / FDA PCI 1200): murG (Q8CMM3)
- Staphylococcus epidermidis (strain ATCC 35984 / DSM 28319 / BCRC 17069 / CCUG 31568 / BM 3577 / RP62A): murG (Q5HPC0)
- Staphylococcus haemolyticus (strain JCSC1435): murG (Q4L6C8)
- Staphylococcus saprophyticus subsp. saprophyticus (strain ATCC 15305 / DSM 20229 / NCIMB 8711 / NCTC 7292 / S-41): murG (Q49XM9)
- Streptococcus agalactiae serotype III (strain NEM316): murG (Q8E6P0)
- Streptococcus agalactiae serotype Ia (strain ATCC 27591 / A909 / CDC SS700): murG (Q3K2P3)
- Streptococcus agalactiae serotype V (strain ATCC BAA-611 / 2603 V/R): murG (Q8CX15)
- Streptococcus equi subsp. equi (strain 4047): murG (C0M6J2)
- Streptococcus equi subsp. zooepidemicus (strain H70): murG (C0MD54)
- Streptococcus equi subsp. zooepidemicus (strain MGCS10565): murG (B4U1U4)
- Streptococcus gordonii (strain Challis / ATCC 35105 / BCRC 15272 / CH1 / DL1 / V288): murG (A8AW15)
- Streptococcus mutans serotype c (strain ATCC 700610 / UA159): murG (Q8DVE2)
- Streptococcus pneumoniae (strain 70585): murG (C1C649)
- Streptococcus pneumoniae (strain ATCC 700669 / Spain 23F-1): murG (B8ZMZ7)
- Streptococcus pneumoniae (strain ATCC BAA-255 / R6): murG (Q8DQM1)
- Streptococcus pneumoniae (strain CGSP14): murG (B2IN77)
- Streptococcus pneumoniae (strain Hungary19A-6): murG (B1IAM4)
- Streptococcus pneumoniae (strain JJA): murG (C1CD52)
- Streptococcus pneumoniae (strain P1031): murG (C1CJF3)
- Streptococcus pneumoniae (strain Taiwan19F-14): murG (C1CQG5)
- Streptococcus pneumoniae serotype 19F (strain G54): murG (B5E2Z9)
- Streptococcus pneumoniae serotype 2 (strain D39 / NCTC 7466): murG (Q04LK0)
- Streptococcus pneumoniae serotype 4 (strain ATCC BAA-334 / TIGR4): murG (P0CB60)
- Streptococcus pyogenes serotype M1: murG (P65483)
- Streptococcus pyogenes serotype M12 (strain MGAS2096): murG (Q1JAT5)
- Streptococcus pyogenes serotype M12 (strain MGAS9429): murG (Q1JKY5)
- Streptococcus pyogenes serotype M18 (strain MGAS8232): murG (P65484)
- Streptococcus pyogenes serotype M2 (strain MGAS10270): murG (Q1JG11)
- Streptococcus pyogenes serotype M28 (strain MGAS6180): murG (Q48SK9)
- Streptococcus pyogenes serotype M3 (strain ATCC BAA-595 / MGAS315): murG (P0DC56)
- Streptococcus pyogenes serotype M3 (strain SSI-1): murG (P0DC57)
- Streptococcus pyogenes serotype M4 (strain MGAS10750): murG (Q1J5S6)
- Streptococcus pyogenes serotype M49 (strain NZ131): murG (B5XMA2)
- Streptococcus pyogenes serotype M5 (strain Manfredo): murG (A2RDL0)
- Streptococcus pyogenes serotype M6 (strain ATCC BAA-946 / MGAS10394): murG (Q5XB05)
- Streptococcus sanguinis (strain SK36): murG (A3CLN6)
- Streptococcus suis (strain 05ZYH33): murG (A4VTK4)
- Streptococcus suis (strain 98HAH33): murG (A4VZT9)
- Streptococcus thermophilus (strain ATCC BAA-250 / LMG 18311): murG (Q5M4Y1)
- Streptococcus thermophilus (strain ATCC BAA-491 / LMD-9): murG (Q03L97)
- Streptococcus thermophilus (strain CNRZ 1066): murG (Q5M0D4)
- Streptococcus uberis (strain ATCC BAA-854 / 0140J): murG (B9DUV6)
- Streptomyces avermitilis (strain ATCC 31267 / DSM 46492 / JCM 5070 / NBRC 14893 / NCIMB 12804 / NRRL 8165 / MA-4680): murG (Q820F6)
- Streptomyces coelicolor (strain ATCC BAA-471 / A3(2) / M145): murG (Q9ZBA5)
- Streptomyces collinus: murG (Q9X4H4)
- Stutzerimonas stutzeri (strain A1501) (Pseudomonas stutzeri): murG (A4VIH8)
- Sulfurihydrogenibium sp. (strain YO3AOP1): murG (B2V7Y8)
- Sulfurimonas denitrificans (strain ATCC 33889 / DSM 1251) (Thiomicrospira denitrificans (strain ATCC 33889 / DSM 1251)): murG (Q30PK0)
- Sulfurovum sp. (strain NBC37-1): murG (A6Q722)
- Symbiobacterium thermophilum (strain DSM 24528 / JCM 14929 / IAM 14863 / T): murG (Q67Q48)
- Synechococcus elongatus (strain ATCC 33912 / PCC 7942 / FACHB-805) (Anacystis nidulans R2): murG (Q31KS7)
- Synechococcus sp. (strain ATCC 27144 / PCC 6301 / SAUG 1402/1) (Anacystis nidulans): murG (Q5N140)
- Synechococcus sp. (strain CC9311): murG (Q0I6M0)
- Synechococcus sp. (strain CC9605): murG (Q3AGT7)
- Synechococcus sp. (strain CC9902): murG (Q3AVX2)
- Synechococcus sp. (strain JA-2-3B'a(2-13)) (Cyanobacteria bacterium Yellowstone B-Prime): murG (Q2JJR4)
- Synechococcus sp. (strain JA-3-3Ab) (Cyanobacteria bacterium Yellowstone A-Prime): murG (Q2JW21)
- Synechococcus sp. (strain RCC307): murG (A5GW69)
- Synechococcus sp. (strain WH7803): murG (A5GPC2)
- Synechocystis sp. (strain ATCC 27184 / PCC 6803 / Kazusa): murG (P74657)
- Syntrophomonas wolfei subsp. wolfei (strain DSM 2245B / Goettingen): murG (Q0AYQ8)
- Syntrophotalea carbinolica (strain DSM 2380 / NBRC 103641 / GraBd1) (Pelobacter carbinolicus): murG (Q3A2G6)
- Syntrophus aciditrophicus (strain SB): murG (Q2LR48)
- Thermoanaerobacter pseudethanolicus (strain ATCC 33223 / 39E) (Clostridium thermohydrosulfuricum): murG (B0K8K7)
- Thermoanaerobacter sp. (strain X514): murG (B0K3H0)
- Thermobifida fusca (strain YX): murG (Q47QW9)
- Thermodesulfovibrio yellowstonii (strain ATCC 51303 / DSM 11347 / YP87): murG (B5YFT4)
- Thermosipho africanus (strain TCF52B): murG (B7IHN7)
- Thermosipho melanesiensis (strain DSM 12029 / CIP 104789 / BI429): murG (A6LLF1)
- Thermosynechococcus vestitus (strain NIES-2133 / IAM M-273 / BP-1): murG (Q8DHY4)
- Thermotoga maritima (strain ATCC 43589 / DSM 3109 / JCM 10099 / NBRC 100826 / MSB8): murG (Q9WY74)
- Thermotoga neapolitana (strain ATCC 49049 / DSM 4359 / NBRC 107923 / NS-E): murG (B9K6P7)
- Thermotoga petrophila (strain ATCC BAA-488 / DSM 13995 / JCM 10881 / RKU-1): murG (A5IKI9)
- Thermotoga sp. (strain RQ2): murG (B1L9S1)
- Thermus thermophilus (strain ATCC BAA-163 / DSM 7039 / HB27): murG (Q72JP9)
- Thiobacillus denitrificans (strain ATCC 25259 / T1): murG (Q3SMH3)
- Tolumonas auensis (strain DSM 9187 / NBRC 110442 / TA 4): murG (C4LA25)
- Treponema denticola (strain ATCC 35405 / DSM 14222 / CIP 103919 / JCM 8153 / KCTC 15104): murG (Q73L91)
- Treponema pallidum (strain DSM 117211 / Nichols): murG (O83535)
- Treponema pallidum subsp. pallidum (strain SS14): murG (B2S3B6)
- Trichlorobacter lovleyi (strain ATCC BAA-1151 / DSM 17278 / SZ) (Geobacter lovleyi): murG (B3E3Y2)
- Trichodesmium erythraeum (strain IMS101): murG (Q119X8)
- Trichormus variabilis (strain ATCC 29413 / PCC 7937) (Anabaena variabilis): murG (Q3M935)
- Tropheryma whipplei (strain TW08/27) (Whipple's bacillus): murG (Q83HK1)
- Tropheryma whipplei (strain Twist) (Whipple's bacillus): murG (Q820Y4)
- Verminephrobacter eiseniae (strain EF01-2): murG (A1WRL1)
- Vesicomyosocius okutanii subsp. Calyptogena okutanii (strain HA): murG (A5CWW1)
- Vibrio atlanticus (strain LGP32) (Vibrio splendidus (strain Mel32)): murG (B7VJ03)
- Vibrio campbellii (strain ATCC BAA-1116): murG (A7MXR6)
- Vibrio cholerae serotype O1 (strain ATCC 39315 / El Tor Inaba N16961): murG (Q9KPG7)
- Vibrio cholerae serotype O1 (strain ATCC 39541 / Classical Ogawa 395 / O395): murG (A5F5M9)
- Vibrio cholerae serotype O1 (strain M66-2): murG (C3LQU6)
- Vibrio parahaemolyticus serotype O3:K6 (strain RIMD 2210633): murG (Q87SG4)
- Vibrio vulnificus (strain CMCP6): murG (Q8DEL0)
- Vibrio vulnificus (strain YJ016): murG (Q7MNV1)
- Wigglesworthia glossinidia brevipalpis: murG (Q8D2Z6)
- Wolbachia pipientis subsp. Culex pipiens (strain wPip): murG (B3CM87)
- Wolbachia pipientis wMel: murG (Q73I55)
- Wolbachia sp. subsp. Brugia malayi (strain TRS): murG (Q5GS79)
- Wolbachia sp. subsp. Drosophila simulans (strain wRi): murG (C0R2W7)
- Wolinella succinogenes (strain ATCC 29543 / DSM 1740 / CCUG 13145 / JCM 31913 / LMG 7466 / NCTC 11488 / FDC 602W) (Vibrio succinogenes): murG (Q7MAD4)
- Xanthomonas campestris pv. campestris (strain 8004): murG (Q4UQX0)
- Xanthomonas campestris pv. campestris (strain ATCC 33913 / DSM 3586 / NCPPB 528 / LMG 568 / P 25): murG (Q8PCK0)
- Xanthomonas campestris pv. campestris (strain B100): murG (B0RVA5)
- Xanthomonas citri pv. citri (strain 306): murG (Q8PPA8)
- Xanthomonas euvesicatoria pv. vesicatoria (strain 85-10) (Xanthomonas campestris pv. vesicatoria): murG (Q3BXF2)
- Xanthomonas oryzae pv. oryzae (strain KACC10331 / KXO85): murG (Q5GW41)
- Xanthomonas oryzae pv. oryzae (strain MAFF 311018): murG (Q2NZB8)
- Xylella fastidiosa (strain 9a5c): murG (Q9PF81)
- Xylella fastidiosa (strain M12): murG (B0U4Z7)
- Xylella fastidiosa (strain M23): murG (B2I9B3)
- Xylella fastidiosa (strain Temecula1 / ATCC 700964): murG (Q87AF9)
- Yersinia enterocolitica serotype O:8 / biotype 1B (strain NCTC 13174 / 8081): murG (A1JJJ3)
- Yersinia pestis: murG (Q8ZIE9)
- Yersinia pestis (strain Pestoides F): murG (A4TQ83)
- Yersinia pestis bv. Antiqua (strain Angola): murG (A9R124)
- Yersinia pestis bv. Antiqua (strain Antiqua): murG (Q1C214)
- Yersinia pestis bv. Antiqua (strain Nepal516): murG (Q1CMM7)
- Yersinia pseudotuberculosis serotype I (strain IP32953): murG (Q66EK5)
- Yersinia pseudotuberculosis serotype IB (strain PB1/+): murG (B2K4E6)
- Yersinia pseudotuberculosis serotype O:1b (strain IP 31758): murG (A7FM66)
- Yersinia pseudotuberculosis serotype O:3 (strain YPIII): murG (B1JK81)
- Zymomonas mobilis subsp. mobilis (strain ATCC 31821 / ZM4 / CP4): murG (Q9RNM6)
